Published model iMP429_fixed: genome-scale metabolic model of an organism that the file does not name

The model has 556 reactions, 549 metabolites and 422 genes. Metabolites by compartment: cytosol 473, extracellular space 76.
The model file names no subsystems; reactions are grouped by the subsystem or pathway that their identifiers have in BiGG, VMH, KEGG or MetaCyc, so a group may be only a fragment of its pathway.

Subsystems (reactions, genes):
- Reactions with no subsystem: 85, 60
- Nucleotide Salvage Pathway: 59, 25
- Transport: 53, 64
- Exchange/demand reaction: 41, 0
- Cofactor and Prosthetic Group Biosynthesis: 28, 25
- Transport, extracellular: 26, 10
- Alternate Carbon Metabolism: 21, 23
- Purine and Pyrimidine Biosynthesis: 19, 22
- Cell Envelope Biosynthesis: 18, 16
- tRNA charging: 18, 21
- Valine, leucine, and isoleucine metabolism: 15, 11
- Tyrosine, Tryptophan, and Phenylalanine Metabolism: 15, 18
- Arginine and proline metabolism: 14, 12
- Glycolysis / Gluconeogenesis: 13, 17
- Threonine and Lysine Metabolism: 11, 10
- Folate Metabolism: 8, 7
- Methionine Metabolism: 7, 5
- Alanine and Aspartate Metabolism: 7, 7
- Glycine and Serine Metabolism: 6, 7
- Amino Acid Metabolism: 5, 3
- Pentose phosphate pathway: 5, 4
- Pyruvate metabolism: 4, 8
- Sterol Biosynthesis: 4, 4
- Peptidoglycan Metabolism: 4, 3
- Citric Acid Cycle: 3, 3
- Nucleotide Metabolism: 3, 2
- Amino acids and related molecules: 3, 6
- Purine synthesis: 3, 4
- Cysteine Metabolism: 3, 4
- Methionine and cysteine metabolism: 3, 3
- Nucleotide interconversion: 3, 2
- Histidine metabolism: 3, 4
- Thiamine metabolism: 2, 2
- Exchange and demand reactions: 2, 0
- Galactose metabolism: 2, 2
- Glutamate metabolism: 2, 2
- Anaplerotic Reactions: 2, 2
- Membrane Lipid Metabolism: 1, 4
- Carbohydrate Metabolism: 1, 1
- Pyruvate Met: 1, 1
- ATP-driven transport: 1, 3
- Biomass and maintenance functions: 1, 0
- Transport, Inner Membrane: 1, 2
- Folate biosynthesis: 1, 1
- Tetrahydramethanopterin Biosynthesis: 1, 1
- Lipids: 1, 1
- Glycerophospholipid metabolism: 1, 1
- Glyoxylate Metabolism: 1, 1
- Glutathione metabolism: 1, 1
- Butanoate metabolism: 1, 1
- Cholesterol metabolism: 1, 1
- Citrate cycle (TCA cycle): 1, 1
- Methylglyoxal Metabolism: 1, 1
- Nicotinate and nicotinamide metabolism: 1, 1
- Purine metabolism: 1, 1
- NAD Metabolism: 1, 3
- Respiration: 1, 1
- Nitrogen metabolism: 1, 1
- Carbohydrates and related molecules: 1, 0
- Vitamins and Cofactor Biosynthesis: 1, 1
- Phenylalanine, tyrosine and tryptophan biosynthesis: 1, 1
- Translation: 1, 7
- Tetrahydrobiopterin: 1, 1
- COA SYNTHESIS: 1, 1
- Nucleotides and nucleic acids: 1, 3
- PEP-dependent transporter: 1, 2
- ROS Detoxification: 1, 1
- Glycine, serine, alanine, and threonine metabolism: 1, 1
- Oxidative Phosphorylation: 1, 2
- Tryptophan metabolism: 1, 1
- UREA CYCLE: 1, 7
- Pyrimidine metabolism: 1, 1
- Lipopolysaccharide Biosynthesis / Recycling: 1, 1

Biomass reaction biomass equation STU specific: 0.24804 Polysaccharide units Lactis specific + 3.2e-05 DNA of S thermophilus + 0.000148 Lipoteichoic acid n16 with 0 38 ala and 062 gal + 0.12447 peptidoglycan + 0.002332 protein for S thermophilus CNRZ1066 + 0.002674 RNA biosynthesis lactis + 18.15 ATP(4-) + 0.000241 Cardiolipin lactis specific + 0.00018 Coenzyme A + 0.000172 diglucosyl 1 2 diacylglycerol + 1e-05 Flavin adenine dinucleotide oxidized + 18.15 H2O + 2.4e-05 1 lysyl phosphatidyl glycerol lactis specific + 2.3e-05 monoglucosyl 1 2 diacylglycerol + 0.0018 Nicotinamide adenine dinucleotide + 0.000107 Phospatidylglycerol Lactis specific + 1e-05 5,6,7,8-Tetrahydrofolate + 1e-05 Thiamine diphosphate + 1.8e-05 Undecaprenyl diphosphate => 18.15 ADP + 18.15 proton + 18.15 hydrogenphosphate